# (GalA)1 (GalNAc)1 (GlcNAc)1 (LRha2Ac)1 (*)2
KEGG glycan G12801

## Properties
Composition: (GalA)1 (GalNAc)1 (GlcNAc)1 (LRha2Ac)1 (*)2

## Comment
Rha2Ac:2-O-acetylrhamnopyranose

## Cross-references
GlyTouCan: G03339YP
JCGGDB: JCGG-STR018789

## References
Perepelov AV et al. Structure of the O-polysaccharide of Proteus mirabilis O19 and reclassification of certain Proteus strains that were formerly classified in serogroup O19. Arch Immunol Ther Exp (Warsz) 52:188-96 (2004) PMID:15247885
